Reaction: C22971 + H2O <=> C22963 + Ethanolamine phosphate
KEGG reaction R13399

Equation:
C22971 + H2O <=> C22963 + Ethanolamine phosphate

Compounds:
  H2O (C00001, H2O)
  Ethanolamine phosphate (C00346, C2H8NO4P)
  C22963 (C22963, C40H69N3O39P3R(R1)(R2))
  C22971 (C22971)

Pathways:
  Glycosylphosphatidylinositol (GPI)-anchor biosynthesis (map00563)
  Metabolic pathways (map01100)

Modules:
  GPI-anchor remodeling (M00983)

Enzymes:
  (EC 3.1.-.-)

Orthologs:
  ethanolamine phosphate phosphodiesterase (MPPE1, PGAP5, K23362): human MPPE1; budding yeast CDC1, TED1; Arabidopsis AT1G53710

Comment:
  ethanolamine phosphate phosphodiesterase

References:
  Fujita M. [Biosynthesis and remodeling of GPI-anchored proteins]. Seikagaku 85:985-95 (2013) PMID:24364251
